Discovery and biosynthesis of macrophasetins from the plant pathogen fungus Macrophomina phaseolina
Discovery and biosynthesis of macrophasetins from the plant pathogen fungus Macrophomina phaseolina. Cui Yu, et al. Front Microbiol. 2022;13:1056392. PMC9701702, F4

The proposed biosynthetic pathway of macrophasetins.
